Organism: Granulibacter bethesdensis (strain ATCC BAA-1260 / CGDNIH1)

Member: 7-cyano-7-deazaguanine synthase, gene queC (GbCGDNIH1_2116), UniProt Q0BQ87, EC 6.3.4.20
  7-carboxy-7-carbaguanine + NH4(+) + 2 ATP => 7-cyano-7-carbaguanine + 2 AMP + 2 diphosphate + 2 H(+) [RHEA:27982]
  7-carboxy-7-carbaguanine + ATP + H(+) => 7-carboxyadenylyl-7-carbaguanine + diphosphate [RHEA:85175]
  7-carboxyadenylyl-7-carbaguanine + NH4(+) => 7-amido-7-carbaguanine + AMP + 2 H(+) [RHEA:85179]
  7-amido-7-carbaguanine + ATP => 7-iminomethyladenylyl-7-carbaguanine + diphosphate [RHEA:85183]
  7-iminomethyladenylyl-7-carbaguanine => 7-cyano-7-carbaguanine + AMP + H(+) [RHEA:85187]
  Cofactors: Zn(2+)
  Evidence for the pathway: by sequence model

Pathway: 7-cyano-7-deazaguanine biosynthesis (purine metabolism) in Granulibacter bethesdensis (strain ATCC BAA-1260 / CGDNIH1).
